Subunit: SEC24D
Organism: Homo sapiens

Complexes listed under this subunit:
- SEC24D, SEC23B [KEGG-MEDICUS]